Relations of Homo sapiens OPA3 in Comparative Toxicogenomics Database, through Pathway Commons

OPA3 is affected by 17beta-estradiol [PMID 22574217]; FR900359 [PMID 37730182]; aristolochic acid A [PMID 33212167]; benzo[a]pyrene [PMID 27901495]; disodium selenite [PMID 18175754]; doxorubicin [PMID 29803840]; ethyl methanesulfonate [PMID 23649840]; methyl methanesulfonate [PMID 23649840]; sunitinib [PMID 31533062]; testosterone [PMID 33359661]; urethane [PMID 28818685]; valproic acid [PMID 25979313, 29154799].